19-Hydroxy-8-O-methyltetrangulol (cpd09153) in ModelSEED biochemistry

formula C20H14O5, charge 0, mass 334.0; SMILES COc1cccc2c1C(=O)c1ccc3cc(CO)cc(O)c3c1C2=O; InChIKey IWDFTRSGZDSLDE-UHFFFAOYSA-N

KEGG C12400

Formed in:
- 8-O-Methyltetrangulol => 19-Hydroxy-8-O-methyltetrangulol (rxn04487)
Consumed in:
- 19-Hydroxy-8-O-methyltetrangulol => 19-Hydroxytetrangulol (rxn04489)
- 19-Hydroxy-8-O-methyltetrangulol => PD116740 (rxn04490)